Compound: CDP-diacylglycerol
KEGG compound C00269
Also called: CDP-1,2-diacylglycerol; 1,2-Diacyl-sn-glycero-3-cytidine-5'-diphosphate

Properties
- Formula: C14H19N3O15P2R2

Reactions
- CDP-diacylglycerol + H2O <=> CMP + Phosphatidate (R01797, EC 3.6.1.26)
- Arachidonyl-CoA + CDP-acylglycerol <=> CoA + CDP-diacylglycerol (R01798)
- CTP + Phosphatidate <=> Diphosphate + CDP-diacylglycerol (R01799, EC 2.7.7.41)
- CDP-diacylglycerol + L-Serine <=> CMP + Phosphatidylserine (R01800, EC 2.7.8.8)
- CDP-diacylglycerol + sn-Glycerol 3-phosphate <=> CMP + Phosphatidylglycerophosphate (R01801, EC 2.7.8.5)
- CDP-diacylglycerol + myo-Inositol <=> CMP + 1-Phosphatidyl-D-myo-inositol (R01802, EC 2.7.8.11)
- Phosphatidylglycerol + CDP-diacylglycerol <=> Cardiolipin + CMP (R02030, EC 2.7.8.41)
- CDP-diacylglycerol + Choline <=> CMP + Phosphatidylcholine (R05794, EC 2.7.8.24)
- 1D-myo-Inositol 3-phosphate + CDP-diacylglycerol <=> 1-Phosphatidyl-1D-myo-inositol 3-phosphate + CMP (R13328, EC 2.7.8.-)

Pathways
- Glycerophospholipid metabolism (map00564)
- Metabolic pathways (map01100)
- Biosynthesis of secondary metabolites (map01110)
- Phosphatidylinositol signaling system (map04070)

Modules
- Phosphatidylethanolamine (PE) biosynthesis, PA => PS => PE (M00093)

Classification
- Lipids > GP  Glycerophospholipids > GP13 CDP-Glycerols > GP1301 CDP-diacylglycerols

Comment
- Generic compound in reaction hierarchy

Cross-references
- PubChem: 3567
- ChEBI: 17962
